Reaction: 11-methyl-3-oxo-dodecanoyl-ACP (MNXM1091494) + CO2 (MNXM13) + acyl carrier protein = 9-methyl-decanoyl-ACP (MNXM1092029) + carboxyacetyl-[acyl-carrier protein] (MNXM731937)
Not balanced or not checked.

The same reaction in each source database:
- BiGG: Acyl carrier protein + CO2 CO2 + 11-methyl-3-oxo-dodecanoyl-ACP = H+ + Malonyl-[acyl-carrier protein] + 9-methyl-decanoyl-ACP

Names: 9-methyl-decanoyl-ACP malonyl-acyl-carrier-protein C-acyltransferase decarboxylating

Source identifiers: BiGG 9MDAM
MetaNetX MNXR154151
